A mathematical model


Species
- IXa: initial 0.01
- VIIIa: initial 0.01
- Xa: initial 0.01
- Va: initial 0.01
- APC: initial 0.01
- IIa: initial 0.01

Rules and equations
- d(IXa)/dt = compartment_1 * (k1 * beta - h1 * IXa)
- d(VIIIa)/dt = compartment_1 * (k2 * IIa + k3 * Xa - k4 * APC * VIIIa / (b1 + VIIIa) - h2 * VIIIa)
- d(Xa)/dt = compartment_1 * (k5 * IXa * VIIIa / (b2 + VIIIa) - h3 * Xa)
- d(Va)/dt = compartment_1 * (k6 * IIa - k7 * APC * Va / (b3 + Va) - h4 * Va)
- d(APC)/dt = compartment_1 * (k8 * IIa - h5 * APC)
- d(IIa)/dt = compartment_1 * (k9 * Xa * Va / (b4 + Va) - h6 * IIa)

Parameters
k1 = 15; k2 = 2.3; k3 = 1.4; k4 = 4; k5 = 221; k6 = 2.6; k7 = 0.5; k8 = 0.87; k9 = 1900; h1 = 0.01; h2 = 0.35; h3 = 0.33
h4 = 0.4; h5 = 0.34; h6 = 0.35; b1 = 11; b2 = 23; b3 = 6.1; b4 = 250; beta = 0

This is Qiao2004_ThrombinGeneration (BioModels MODEL1108260015).

Publication: PMID 15121060

Publication: The kinetic model and simulation of blood coagulation--the kinetic influence of activated protein C. | Y H Qiao, C Q Xu, Y J Zeng, X H Xu, H Zhao, H Xu | Medical engineering & physics , 5/ 2004 , Volume 26 , Issue 4 , pages: 341-347 , PubMed ID: 15121060